mir218a-1 (ZFIN:ZDB-MIRNAG-081208-25)
GO-CAM causal activity model. Organism: Danio rerio.

Annotated activities:
- mir218a-1 acts causally upstream of or within endocardial progenitor cell migration to the midline involved in heart field formation [genetic interaction: PMID 21385766]
- mir218a-1 acts causally upstream of or within miRNA-mediated post-transcriptional gene silencing [author statement without traceable support: PMID 12624257]
- mir218a-1 has no recorded molecular function [no data found: GO_REF:0000015]
Other statements:
- mir218a-1 has no recorded location [no data found: GO_REF:0000015]